Reaction: Dolichyl beta-D-glucosyl phosphate (MNXM1103974) + G00007 (MNXM512172) = dolichyl phosphate (MNXM1107957) + G10598 (MNXM9336)
Not balanced or not checked.
Compounds:
- Dolichyl beta-D-glucosyl phosphate (MNXM1103974; seedM:cpd11831)
- G00007 (MNXM512172; seedM:cpd29765)
- dolichyl phosphate (MNXM1107957; chebi:16214), C25H45O4P, charge 0, SMILES CC(C)=CCC/C(C)=C/CC/C(C)=C/CC/C(C)=C\CCC(C)CCOP(=O)(O)O
- G10598 (MNXM9336; keggG:G10598)

The same reaction in each source database:
- ModelSEED: Dolichyl beta-D-glucosyl phosphate + G00007 = Dolichyl phosphate + G10598

Names: ALG6, ALG8 glycosyltransferase family; R_R06262_c
EC numbers: 2.4.1.-
Source identifiers: ModelSEED rxn31306
MetaNetX MNXR179742
